Fructose and mannose metabolism in Candidatus Midichloria mitochondrii
Subsystem of Lesiczka2024 - Genome-scale Metabolic Model Midichloria mitochondrii (BioModels MODEL2404170001), a genome-scale metabolic model of Candidatus Midichloria mitochondrii. It holds 5 reactions and 6 genes.
The model assigns no subsystems; reactions are grouped by the KEGG pathway of their KEGG reaction, so a group may be only a fragment of its pathway.

- Dihydroxyacetone phosphate ⇌ Glyceraldehyde 3-phosphate in the cytosol. Triose-phosphate isomerase (EC 5.3.1.1), encoded by Ir9_Mm_00996 or Ir9_Mm_01292.
- GDP-D-mannose + H2O → GMP + 2 H+ + D-Mannose 1-phosphate in the cytosol. GDP-mannose phyrophosphatase (EC 3.6.1.-, 3.6.1.21), no gene assigned.
- GTP + H+ + D-Mannose 1-phosphate → GDP-D-mannose + Diphosphate in the cytosol. Mannose 1 phosphate guanylyltransferase (EC 2.7.7.13), encoded by Ir9_Mm_00685 or Ir9_Mm_01259.
- GDP + H+ + D-Mannose 1-phosphate → GDP-D-mannose + Phosphate in the cytosol. Mannose-1-phosphate guanylyltransferase (GDP) (EC 2.7.7.22), encoded by Ir9_Mm_00685 or Ir9_Mm_00686 or Ir9_Mm_01259.
- D-Mannose 1-phosphate ⇌ D-Mannose 6-phosphate in the cytosol. Phosphomannomutase (EC 5.4.2.8), encoded by Ir9_Mm_01203.